Reaction: UDP-D-glucose + Cyanidin 3-O-rutinoside <-> UDP + Cyanidin 3-O-rutinoside 5-O-beta-D-glucoside (SABIO-RK)